MNXR198138: 7,8-dihydroneopterin oxygenase

Reaction: Dihydroneopterin + O2 = H(+) + formate + 7,8-dihydroxanthopterin + glycolaldehyde
Mass and charge balanced.
EC numbers: 1.13.11.81 (7,8-dihydroneopterin oxygenase)

The same reaction in each source database:
- ModelSEED rxn46886: O2 + Dihydroneopterin = Formate + H+ + Glycolaldehyde + 7,8-dihydroxanthopterin
